MNXR179107: URIDYLREM-RXN.c

Reaction: UMP (MNXM1104823) + [Protein-PII] (MNXM96161) = URIDYLYL-PII (MNXM722416)
Not balanced or not checked.
Compounds:
- UMP (MNXM1104823; chebi:57865), C9H11N2O9P, charge -2, SMILES O=C1C=CN([C@@H]2O[C@H](COP(=O)([O-])[O-])[C@@H](O)[C@H]2O)C(=O)N1
- [Protein-PII] (MNXM96161; keggC:C05250), C10H10N2O3*2, charge 0, SMILES [*]NC(=O)[C@H](CC1=CC=C(O)C=C1)NC([*])=O
- URIDYLYL-PII (MNXM722416; seedM:cpd29614)

The same reaction in each source database:
- ModelSEED rxn29944 (URIDYLREM-RXN.c): URIDYLYL-PII = UMP + [Protein-PII]
